Organism: Homo sapiens
Source: EMBRACE, mainclass

Members (411):
1. A0A0A0MSV6, A0A7I2YQ93, A2M, ACE, ADAM10, ADAM12, ADAM15, ADAM17, ADAM23, ADCYAP1, ADIPOQ, ADM, AGRP, ALB, ANGPT1, ANGPT2, ANGPT4, ANGPTL1, ANGPTL2, ANGPTL3, ANGPTL4, ANXA1, APLN, APOB, APOD, APOE, APP, AREG, ARF1, ARTN, ASIP, AVP, B2M, B4DXG7, BCAN, BDNF, BGN, BMP10, BMP2, BMP4, BMP5, BMP6, BMP7, C1QA, C1QTNF1, C3, C4BPA, C5, CALCA, CALCB
2. CALR, CAMP, CCK, CCL11, CCL13, CCL22, CCL25, CCL28, CCL4, CCL4L1, CCL7, CCL8, CCN1, CCN2, CCN3, CD14, CD34, CD5L, CEL, CHAD, CLCF1, CLEC11A, CNTF, CNTN2, CNTN4, COL11A1, COL14A1, COL1A1, COL1A2, COL2A1, COL3A1, COL4A1, COL4A2, COL4A3, COL4A4, COL5A1, COL5A2, COL6A1, COL7A1, COL8A1, CORT, CP, CRH, CRIPTO, CSF1, CSF3, CTF1, CTHRC1, CUBN, CXCL10
3. CXCL12, CXCL16, DCN, DHH, DKK1, DKK2, DLK2, DLL1, DLL3, DLL4, DSCAM, EBI3, ECM1, EDA, EDIL3, EDN1, EDN2, EDN3, EFEMP1, EFEMP2, EFNA1, EFNA2, EFNA3, EFNA4, EFNA5, EFNB1, EFNB2, EFNB3, EGF, EPGN, F10, F13A1, F2, F7, F8, F9, FARP2, FAT4, FBLN1, FBLN2, FBN1, FCN1, FCN2, FGF1, FGF10, FGF11, FGF12, FGF13, FGF16, FGF17
4. FGF18, FGF19, FGF2, FGF20, FGF22, FGF23, FGF5, FGF6, FGF7, FGF9, FN1, FST, G3XAK1, GAL, GALP, GAS6, GAST, GCG, GDF10, GDF11, GDF5, GDF6, GDF9, GHRH, GHRL, GIP, GNAI2, GNAS, GNB3, GPC3, GPI, GREM1, GRP, GUCA2A, H3BSR6, HAS2, HBEGF, HCRT, HGF, HHIPL2, HMGB1, HP, HPR, HRAS, HSP90AA1, IBSP, ICAM1, ICAM2, ICAM5, IGF1
5. IGF2, IGFBP4, IHH, IL10, IL11, IL13, IL15, IL16, IL17F, IL18, IL1A, IL1B, IL1RN, IL2, IL23A, IL25, IL27, IL31, IL34, IL4, IL6, IL7, INHA, INHBA, INHBB, INHBC, INHBE, INSL5, ITGB3BP, JAG1, JAG2, KITLG, LAMA1, LAMA2, LAMA4, LAMA5, LAMB1, LAMB2, LAMB3, LAMC3, LCN2, LIF, LIN7C, LIPC, LIPH, LPL, LRPAP1, LTA, LTB, LTBP3
6. LTF, LY6G5C, LY86, MATN1, MDK, MFAP5, MFGE8, MFNG, MMP12, MMP13, MMP2, MMP9, MYOC, NAMPT, NDP, NGF, NID1, NID2, NLGN1, NLGN2, NODAL, NPFF, NPNT, NPPA, NPPC, NPVF, NPY, NRG3, NRG4, NRTN, NTF3, NTF4, NTN1, NTN4, NTNG2, NTS, NXPH1, NXPH2, NXPH3, OLAH, OSM, OSTN, OXT, P4HB, PCSK9, PDAP1, PDGFA, PDGFC, PDGFD, PENK
7. PF4, PF4V1, PGF, PIGF, PKM, PLA2G10, PLAU, PLG, PLTP, PMCH, PNOC, POMC, PON2, PPY, PROK1, PROK2, PROS1, PRSS23, PSAP, PSEN1, PTDSS1, PTGS2, PTH2, PTMA, PTN, QDPR, QRFP, RELN, REN, RGMA, RGMB, RPH3A, RPS19, RSPO2, RSPO3, RTN4, S100A8, SEMA3A, SEMA3C, SEMA3D, SEMA3E, SEMA3F, SEMA3G, SEMA4A, SEMA4B, SEMA4C, SEMA4D, SEMA4F, SEMA4G, SEMA6A
8. SEMA6D, SEMA7A, SERPINC1, SERPINE2, SERPING1, SFRP1, SHANK1, SHBG, SHH, SLIT1, SLIT3, SLPI, SOST, SPINK1, SPINT1, SPON2, SST, SYTL3, TAC1, TAC3, TAC4, TBC1D24, TCN2, TCTN1, TFPI, TG, TGFA, TGFB1, TGFB2, TGM2, THBS2, TIMP1, TIMP3, TNC, TNF, TNFSF10, TNFSF11, TNFSF12, TNFSF13B, TNFSF14, TNFSF18, TNFSF4, TNFSF8, TNFSF9, TRH, TSLP, UCN2, VEGFB, VEGFC, VIM
9. VTN, WNT1, WNT11, WNT16, WNT3, WNT3A, WNT4, WNT5A, WNT7A, WNT7B, ZP3

Category: ligand